ahcy (ZFIN:ZDB-GENE-031219-6)
GO-CAM causal activity model. Organism: Danio rerio.

Annotated activities:
- ahcy acts causally upstream of or within L-methionine cycle [PMID 19201949]